Endoplasmic reticulum membrane complex, EMC8 variant
Organism: Homo sapiens
Complex Portal accession: CPX-5848
Also called: ER membrane protein complex; EMC protein complex
Assembly: Heterononamer

Insertase complex required for the post-translational integration of tail-anchored proteins and co-translational insertion of some multi-pass membrane proteins into the endoplasmic reticulum membrane. The complex reduces the energetic cost of insertion by inducing a local thinning of the membrane by approximately 10A, thus decreasing the distance that a substrate's soluble lumenal domain must travel through the hydrophobic bilayer, and also by creating a positively charged patch in the bilayer.

Properties: The EMC extends approximately 200 x 70 x 100 A and has a membrane spanning region composed of twelve hydrophobic transmembrane helices, nine of which form the central ordered core; a basket-shaped hydrophobic vestibule cytosolic region anchored by EMC2 and 8; and an L-shaped lumenal region comprised of EMC1, 4, 7, and 10. The ECM2-8 vestibule can bind to a substrate's transmembrane domain and leads to a lumenally-sealed, lipid-exposed intramembrane groove formed by EMC1, 3, 5 and 6.

Gene Ontology: tail-anchored membrane protein insertion into ER membrane (GO:0071816); protein insertion into ER membrane by stop-transfer membrane-anchor sequence (GO:0045050); endoplasmic reticulum membrane (GO:0005789); membrane insertase activity (GO:0032977); ER membrane protein complex (GO:0072546)

Components:
EMC8 (ER membrane protein complex subunit 8, UniProt O43402), 1 copy
EMC2 (ER membrane protein complex subunit 2, UniProt Q15006), 1 copy
EMC4 (ER membrane protein complex subunit 4, UniProt Q5J8M3), 1 copy
EMC10 (ER membrane protein complex subunit 10, UniProt Q5UCC4), 1 copy
MMGT1 (ER membrane protein complex subunit 5, UniProt Q8N4V1), 1 copy
EMC1 (ER membrane protein complex subunit 1, UniProt Q8N766), 1 copy
EMC6 (ER membrane protein complex subunit 6, UniProt Q9BV81), 1 copy
EMC7 (Endoplasmic reticulum membrane protein complex subunit 7, UniProt Q9NPA0), 1 copy
EMC3 (ER membrane protein complex subunit 3, UniProt Q9P0I2), 1 copy

PDB structures: 8S9S, 8J0N, 6WW7
EMDB maps: EMD-40245, EMD-35906, EMD-21929, EMD-21930, EMD-21931
Evidence: physical interaction evidence used in manual assertion (ECO:0000353); intact:EBI-25619885
References: PMID 29242231, PMID 32459176, PMID 32439656